Hypothetical steps leading to the disassembly of NETs
On Neutrophil Extracellular Trap (NET) Removal: What We Know Thus Far and Why So Little. Michal Santocki, et al. Cells. 2020 Sep;9(9):2079. PMC7565917, F4

Hypothetical steps leading to the disassembly of NETs. (A) Once NETs are expelled into the extracellular space, (B) various DNA-digesting enzymes, DNases (e.g., DNase1L3, DNase I) pre-digest their backbone, composed of decondensed DNA, resulting in NET fragmentation (B), but the participation of other NET digesting enzymes operating extracellularly cannot be excluded. (C) Subsequently, NET proteins might be recognized by autoantibodies (auto-Ig) to which C1q of the complement binds, but C1q can also directly attach to some NET components such as histones and DNA. Auto-Ig and C1q might bind to NETs also, prior to the DNase action (B). What is more, (C) NETs can attach to the endothelium via the von Willebrand Factor (VWF), and remain present in the vasculature for a long time. (D) In the next step, phagocytes involved directly in NET removal, presumably recognize the NET components either with receptors for the Fc fragment of auto-Ig or by other receptors present on the cells surface, such as pattern recognition receptors (PRR) or complement receptors (CR). Once internalized, NETs can be subjected to the action of intracellular DNA cleaving exonuclease TREX1 (DNase III). (E) Recognition by signaling receptors initiates cascades of events (including the MyD88 pathway) leading to pro-inflammatory cytokine/chemokine production, as well as extrusion of strings of DNA by monocytes and macrophages, presumably in a form of monocyte/macrophage extracellular traps (METs). Clec2d—C-type Lectin-Receptor-2d, C1q—complement component 1q, CR—Complement Receptor, DNase—Deoxyribonuclease, DNase1L3—Deoxyribonuclease 1 Like 3 protein (DNase γ), extDNA—extracellular DNA, FcR—Fc receptor, Ig—antibodies, MAPK—Mitogen-Activated Protein Kinase, METs—monocyte/macrophages extracellular traps, MyD88—Myeloid Differentiation Primary Response 88, NF-κB—Nuclear Factor Kappa-light-chain-enhancer of Activated B cells, PRR—Pattern Recognition Receptor, TLR9—Toll-like receptor 9, TREX1—Three-prime Repair Exonuclease 1, VWF—Von Willebrand Factor.

Text mining of the figure suggests these Homo sapiens genes: VWF, DNASE1L3, TLR4, MYD88, TLR9, CLEC2D, TREX1
